Candidate Homo sapiens genes, from OCR of the figure and alias matching: PEMT, BHMT, MTHFR, CHDH

Caption: Flux of methyl groups of folate and choline. Coordination between the betaine homocysteine methyl transferase (BHMT) and folate pathways (methionine synthase, MS) ensures balanced methylation. The relative contribution of the BHMT pathway versus the folate pathway to the methylation balance may vary according to the marker used to capture cellular methylation. The BHMT pathway provides 50% of the methionine or SAM [4] and is a major contributor to removing homocysteine after a methionine load [5,6]. A choline-deficient diet lowers liver folate by 31–40% [7,8]. Folate deficiency causes 37% lower methylation of homocysteine to methionine (thus elevated fasting homocysteine) [9], but has a limited effect on post-methionine hyperhomocysteinemia [5,9]. CHDH, choline dehydrogenase; MTHFR, methylenetetrahydrofolate reductase; PEMT, phosphatidylethanolamine methyl transferase
Paper: The Shuttling of Methyl Groups Between Folate and Choline Pathways. Jonathan Bortz, et al. Nutrients. 2025 Aug;17(15). PMC12348172, F1
Pathway figure: Flux of methyl groups of folate and choline
